acetoacetic acid
Rattus norvegicus, Comparative Toxicogenomics Database, MeSH C016635

Effects on cell and tissue processes:
- [Amiodarone affects acetoacetic acid metabolic process] which results in increased abundance of acetoacetic acid, in Serum (PMID 32084307)
- [furan results in increased ketone body biosynthetic process] which results in increased abundance of acetoacetic acid, in Liver (PMID 27402187)
- acetoacetic acid inhibits the reaction [Halothane results in decreased lipid biosynthetic process], in Liver (PMID 192212)
